# RHPN1
Organism: Homo sapiens
Identifier: Q8TCX5
Protein name: Rhophilin-1

Regulation collected from pathway and interaction resources:
- Binding partners, no direction known: CALCOCO2 [HPRD, SPIKE; PMID 16189514, 17145710]; CNKSR1 [HPRD, SPIKE; PMID 14749388, 16189514]; EFEMP2 [HPRD, SPIKE; PMID 16189514, 16713569]; GOLGA2 [HINT, IntAct; PMID 33961781, 32296183]; KRT15 [HPRD, SPIKE; PMID 16189514]; RHOA [HINT, HPRD; PMID 12221077, 14749388, 34591642]; TRIM37 [HPRD, SPIKE; PMID 16189514, 16713569]

Intercellular roles and location: intracellular